SLC1A1 (solute carrier family 1 (neuronal/epithelial high affinity glutamate transporter, system Xag), member 1)
Signalling relations curated in SPIKE. Organism: Homo sapiens.

- Interacts with: ARL6IP5 (IP) [PMID 16189514]; EWSR1 (IP) [PMID 16189514, 16713569]